EC 3.4.11.2: membrane alanyl aminopeptidase (BRENDA) (part 8 of 21)
Reaction: Release of an N-terminal amino acid, Xaa-/-Yaa- from a peptide, amide or arylamide. Xaa is preferably Ala, but may be most amino acids including Pro (slow action). When a terminal hydrophobic residue is followed by a prolyl residue, the two may be released as an intact Xaa-Pro dipeptide

Inhibitors (-) (continued):
- [amino(phenyl)methyl](1-hydroxy-3-phenylpropyl)phosphinic acid; Homo sapiens, Rattus norvegicus, Sus scrofa [Zhang 2008b, Grzywa 2010a]
- [amino(phenyl)methyl](1-hydroxyethyl)phosphinic acid; Homo sapiens, Rattus norvegicus, Sus scrofa [Zhang 2008b, Grzywa 2010a]
- [amino(phenyl)methyl](1-hydroxypentyl)phosphinic acid; Homo sapiens [Zhang 2008b]
- [amino(phenyl)methyl][hydroxy(phenyl)methyl]phosphinic acid; Homo sapiens, Rattus norvegicus, Sus scrofa [Zhang 2008b, Grzywa 2010a]
- [amino[4-(1-methylethyl)phenyl]methyl]phosphonic acid; Homo sapiens [Zhang 2008b]
- actinonin; Homo sapiens, Mus musculus, Sus scrofa [Thielitz 2004, Reinhold 2007, Wang 2008, Zhang 2008b, Mina-Osorio 2008]
- actinonin (100% inhibition at 0.1 mM); Homo sapiens [Huang 1997]
- actinonin (IC50 is 0.0031 mM); Homo sapiens [Cowburn 2006]
- actinonin (IC50: 0.000075 mM, kidney enzyme); Homo sapiens [Lendeckel 2004]
- actinonin (IC50: 0.002 mM, specific inhibitor); Sus scrofa [Turner 2004]
- actinonin (IC50: 148 microM); Bombyx mori [Hua 1998]
- actinonin (actinonin, an inhibitor of aminopeptidase N, may modulate chemokine secretion in the lung and thus attenuate the development of lung fibrosis); Homo sapiens [Kuehlmann 2009]
- actinonin (almost complete inhibition at 0.1 mM); Sus scrofa [Terashima 1995]
- actinonin (competitive, moderate inhibition of keratinocyte growth); Homo sapiens [Gabrilovac 2004]
- actinonin (inhibition results in supppressed proliferation, enhanced terminal differentiation, and slightly decreased total neutral lipid production in sebocytes. In presence of inhibitor, cytokine IL-1 receptor antagonist is significantly upregulated and inhibitor suppresses proliferation and cytokine IL-2 production in Propionibacterium acnes-stimulated T-cells); Homo sapiens [Thielitz 2007]
- actinonin (isozyme APN4: IC50 is 0.148 mM, inhibits also isozyme APN1); Bombyx mori [Adang 2004]
- actinonin (natural competitive inhibitor, IC50: 0.0002 mM); Homo sapiens [Xu 2005]
- actinonin (slight inhibition); Mizuhopecten yessoensis [Umetsu 2003]
- actinonin (synthetic inhibitor, complete inhibition of plasma enzyme at 0.1 mM); Homo sapiens [Bauvois 2006]
- adhesion/signaling-inducing antibody 452; Homo sapiens [Mina-Osorio 2008]
- AHPA-Val; Sus scrofa [Wang 2008]
- alanine; Homo sapiens [Lalu 1986]
- alkyl D-cysteinats; Homo sapiens [Bauvois 2006]
- alpha-thiolbestatin; Homo sapiens [Bauvois 2006]
- alpha1-amino-3-phenylpropyl(alpha2-hydroxy-3-phenylpropyl)phosphinic acid (very potent inhibitor of APN); Homo sapiens, Rattus norvegicus, Sus scrofa [Grzywa 2010a]
- alpinetin (36.4% inhibition at 0.03 mM); Homo sapiens [Morikawa 2008b]
- alprazolam; Plasmodium falciparum [Krishnamoorthy 2013]
- amastatin; Escherichia coli, Homo sapiens, Oryctolagus cuniculus, Sus scrofa, Trypanosoma congolense [Yoshimoto 1988, Gera 2006, Wang 2008, Zhang 2008b, Mina-Osorio 2008, Pillay 2013]
- amastatin (0.1 mM, 1% residual activity; 99% inhibiton at 0.1 mM); Rattus norvegicus [Shibata 2016]
- amastatin (100% inhibition at 0.1 mM); Homo sapiens [Huang 1997]
- amastatin (IC50: 7.6 microM); Bombyx mori [Hua 1998]
- amastatin (almost complete inhibition at 0.001 mM); Sus scrofa [Terashima 1995]
- amastatin (competitive with hydrolysis of L-Tyr-L-Gly. Enhances Met-enkephalin-induced twitch inhibition of ileum preparations); Cavia porcellus [Shang 2008a]
- amastatin (competitive, isolated from Streptomyces sp. strain ME98-M3, modulates blood pressure); Homo sapiens [Bauvois 2006]
- amastatin (inhibits the enzyme and blocks the metabolism of brain angiotensin II and III); Homo sapiens [Iturrioz 2004]
- amastatin (isozyme APN4: IC50 is 0.0076 mM, inhibits also isozyme APN1); Bombyx mori [Adang 2004]
- amastatin (natural competitive inhibitor from Streptomyces sp.); Homo sapiens [Xu 2005]
- amastatin (slow, tight-binding inhibitor which involves a conformational change in the enzyme-inhibitor complex); Sus scrofa [Turner 2004]
- amastatin (strong inhibition); Tenebrio molitor, Cavia porcellus [Adang 2004, Krstanovic 2006]
- ammonia; Homo sapiens [Holdt 2008]
- Ammonium oxalate; Homo sapiens [Bauvois 2006]
- angiotensin 4-8; Homo sapiens [Demaegdt 2006]
- angiotensin II; Homo sapiens [Demaegdt 2006]
- angiotensin III; Homo sapiens [Demaegdt 2006]
- angiotensin IV; Homo sapiens [Demaegdt 2006]
- angiotensin IV (low potency inhibitor); Homo sapiens [Lukaszuk 2008]
- anti-CD antibody WM15; Homo sapiens [Fontijn 2006]
- anti-CD13 antibody WM15; Homo sapiens [Thielitz 2004]
- anti-CD13 antibody WM15 (enzyme blocking, commercial preparation); Homo sapiens [Gabrilovac 2004]
- anti-CD13 monoclonl antibody WM15; Homo sapiens [Mina-Osorio 2008]
- anti-CD13 monoclonl antibody WM15 (inhibits enzyme activity, but not chemotactic activity); Homo sapiens [Xu 2005]
- antipain (0.074 mM, 46% residual activity); Streptomyces sp. [Hatanaka 2007]
- antipain (47% inhibition at 0.1 mM); Homo sapiens [Tokioka-Terao 1984]
- apigenin (26% inhibition at 0.1 mM, 42% at 0.3 mM); Homo sapiens [Bauvois 2006]
- arginine; Homo sapiens, Escherichia coli [Lalu 1986, McCaman 1982]
- arphamenine A (42% inhibition at 0.5 mM); Homo sapiens [Huang 1997]
- arphamenine A (slight inhibition); Mizuhopecten yessoensis [Umetsu 2003]
- Bacillus thuringiensis Cry toxin; Aedes aegypti [Pootanakit 2003]
- Bacillus thuringiensis Cry1Aa toxin (specific binding to APN isoforms, enzyme is the major toxin receptor in the midgut of insects); Bombyx mori, Plutella xylostella [Nakanishi 2002]
- Bacillus thuringiensis Cry1Ab toxin (specific binding to APN isoforms, enzyme is the major toxin receptor in the midgut of insects); Bombyx mori, Plutella xylostella [Nakanishi 2002]
- baicalein (42% inhibition at 0.3 mM); Homo sapiens [Bauvois 2006]
- benzo[c]phenanthridine derivatives (natural inhibitors); Homo sapiens [Xu 2005]
- bestatin; Homo sapiens, Sus scrofa, Rattus norvegicus, Escherichia coli, Mizuhopecten yessoensis, Tenebrio molitor, Eimeria tenella, Brucella melitensis, Plasmodium falciparum, Trypanosoma congolense [Luciani 1998, Tate 1985, Yoshimoto 1988, Thielitz 2004, Saitoh 2006, Umetsu 2003, Turner 2004, Adang 2004, Fetterer 2005, Albrecht 2006, Banegas 2006, Li 2007, Contreras-Rodriguez 2006, Li 2008, Grzywa 2008, Wang 2008, Shang 2008b, Shang 2009, Li 2009a, Li 2009b, Zhang 2008b, Li 2009c, Bhosale 2010, Yang 2009, Liu 2009a]
- bestatin; further papers [Grzywa 2010b, Li 2010, Nam 2010, Krishnamoorthy 2013, Pillay 2013]
- bestatin (0.1 mM, 7% residual activity; 93% inhibiton at 0.1 mM); Rattus norvegicus [Shibata 2016]
- bestatin (0.13 mM, 30% residual activity); Streptomyces sp. [Hatanaka 2007]
- bestatin (3.2% residual activity in the presence of 1 mM; 97% inhibition at 1 mM); Bos taurus [Migita 2006]
- bestatin (52% inhibition at 0.005 mM); Rattus norvegicus [Acartuerk 2001]
- bestatin (55% inhibition at 0.25 mM); Brucella melitensis [Contreras-Rodriguez 2003]
- bestatin (72.2% inhibition at 0.005 mM); Oryctolagus cuniculus [Acartuerk 2001]
- bestatin (73% inhibition at 0.005 mM); Homo sapiens [Acartuerk 2001]
- bestatin (83.7% inhibition at 1 mM); Homo sapiens [Kunii 2005]
- bestatin (84% inhibition at 0.005 mM); Ovis aries [Acartuerk 2001]
- bestatin (92.5% inhibition at 0.005 mM); Cavia porcellus [Acartuerk 2001]
- bestatin (96% inhibition at 0.1 mM); Homo sapiens [Huang 1997]
- bestatin (IC50 is 0.01 mM); Homo sapiens [Cowburn 2006]
- bestatin (Ki: 0.004 mM); Rattus norvegicus [Gros 1985]
- bestatin (acts as an anti-tumor agent in lung squamous cell carcinoma cells and prolonged survival time of patients with completely resected stage I lung squamous cell carcinoma); Homo sapiens [Ichimura 2006]
- bestatin (almost complete inhibition at 0.1 mM); Sus scrofa [Terashima 1995]
- bestatin (competitive, low inhibition of keratinocyte growth); Homo sapiens [Gabrilovac 2004]
- bestatin (competitive, slow-binding inhibitor, from Streptomyces olivoreticuli strain MD976-C7, modulates cell growth and maturation, overview); Homo sapiens [Bauvois 2006]
- bestatin (i.e. N-[(2S,3R)-3-amino-2-hydroxy-4-phenylbutyryl]-L-leucine); Homo sapiens [Inagaki 2010]
- bestatin (i.e. [(2S, 3R)-3-amino-2-hydroxy-4-phenylbutanoyl]-L-leucine hydroxide, slow binding inhibitor of APN); Homo sapiens [Hausheer 2011]
- bestatin (i.e. [2S, 3R]-3-amino-2-hydroxy-(4-phenylbutanoyl)-L-leucine); Homo sapiens [Cui 2010]
- bestatin (inhibition results in supppressed proliferation, enhanced terminal differentiation, and slightly decreased total neutral lipid production in sebocytes. In presence of inhibitor, cytokine IL-1 receptor antagonist is significantly upregulated and inhibitor suppresses proliferation and cytokine IL-2 production in Propionibacterium acnes-stimulated T-cells); Homo sapiens [Thielitz 2007]
- bestatin (inhibits enzyme activity and cell growth, e.g. of leukocytes, overview, IC50: 0.0004 mM, kidney enzyme); Homo sapiens [Lendeckel 2004]
- bestatin (inhibits enzyme expression and activity); Homo sapiens [Fontijn 2006]
- bestatin (inhibits the enzyme and blocks the metabolism of brain angiotensin II and III); Homo sapiens [Iturrioz 2004]
- bestatin (inhibits the enzyme, and the melanoma cell-induced angiogenesis in a dorsal air sac assay after oral administration to mice, intraperitoneal administration after orthotopic implantation of B16-B16 melanoma cells into mice reduces the number of vessels oriented towards the established primary tumor on the dorsal side); Mus musculus [Aozuka 2004]
- bestatin (narural competitive inhibitor, inhibits enzyme activity, but not chemotactic activity, IC50: 0.007-0.0169 mM); Homo sapiens [Xu 2005]
- bestatin (poor inhibitor, IC50: 3.25 mM); Bombyx mori [Hua 1998]
- bestatin (strong inhibition); Cucumis sativus, Gallus gallus, Cavia porcellus [Yamauchi 2001, Jamadar 2003, Krstanovic 2006]
- bestatin (strong inhibition, cytotoxic, 85% inhibition at 1 mM); Homo sapiens [Bauvois 2003]
- bestatin (the N-terminus of bestatin is recognized by residues E121 and E264); Escherichia coli [Ito 2006]
- bestatin (transition state analogue of Phe-Leu, competitive); Sus scrofa [Shim 2004]
- bestatin (ubenimex); Homo sapiens [Mina-Osorio 2008]
- bestatin thioamide; Homo sapiens [Bauvois 2006]
- beta-amino-alpha-hydroxyl-phenyl butanic acid-valine (i.e. AHPA-Val, competitive with hydrolysis of L-Tyr-L-Gly. Enhances Met-enkephalin-induced twitch inhibition of ileum preparations); Cavia porcellus [Shang 2008a]
- beta-amino-alpha-hydroxyphenylbutanoic acid (i.e. AHPA, or AHPA-VAl, natural inhibitor isolated from Streptomyces neyagawaensis strain SL-387, IC50: 0.0012-0.0056 mM); Homo sapiens [Xu 2005]
- betulinic acid; Homo sapiens [Mina-Osorio 2008]
- betulinic acid (natural inhibitor isolated from birch tree, IC50: 0.0073 mM, a selectively apoptosis-inducing agent, overview); Homo sapiens [Xu 2005]
- betulinic acid (pentycyclic compound, from Betula sp. and other sources, overview, modulates cell growth and maturation, overview); Homo sapiens [Bauvois 2006]
- bis(1-amino-3-methylbutyl)phosphinic acid; Homo sapiens [Zhang 2008b]
- bis(1-amino-3-phenylpropyl)phosphinic acid; Homo sapiens [Zhang 2008b]
- bis[amino(phenyl)methyl]phosphinic acid; Homo sapiens [Zhang 2008b]
- bradykinin; Homo sapiens [Bauvois 2006]
- bradykinin (bradykinin is resistant to hydrolysis by CD13, acting rather as a natural inhibitor); Homo sapiens [Mina-Osorio 2008]
- bradykinin (inhibition is enhanced by substance P); Homo sapiens [Lendeckel 2004]
- Ca2+; Homo sapiens [Bauvois 2006]
- Ca2+ (50-60% inhibition at 1 mM); Escherichia coli [McCaman 1982]
- Ca2+ (slight inhibition); Brucella melitensis [Contreras-Rodriguez 2006]
- camptothecin; Plasmodium falciparum [Krishnamoorthy 2013]
- cardamonin (37.2% inhibition at 0.03 mM); Homo sapiens [Morikawa 2008b]
- Cd2+ (1 mM, 9.2% residual activity); Streptomyces sp. [Hatanaka 2007]
- Cd2+ (98% inhibition at 1 mM); Homo sapiens [Huang 1997]
- chelerythrine; Homo sapiens [Bauvois 2006]
- chymostatin (0.1 mM, 35% residual activity); Streptomyces sp. [Hatanaka 2007]
- chymostatin (72% inhibition at 0.1 mM); Homo sapiens [Tokioka-Terao 1984]
- Co2+; Rattus norvegicus, Homo sapiens [Wojnarowska 1975, Bauvois 2006]
- Co2+ (2% residual activity in the presence of 1 mM; 98% inhibition at 1 mM); Bos taurus [Migita 2006]
- Co2+ (40% inhibition at 1 mM); Homo sapiens [Huang 1997]
- Co2+ (50-60% inhibition at 1 mM); Escherichia coli [McCaman 1982]
- Co2+ (58% inhibition at 1 mM); Rattus norvegicus [Shibata 2016]
- Co2+ (68% inhibition at 0.2 mM); Streptococcus salivarius [Midwinter R.G.; Pritchard 1994]
- Co2+ (slight inhibition); Rattus norvegicus, Brucella melitensis [Gray 1977, Contreras-Rodriguez 2006]
- copper (1 mM, 5% resiudal activity); Rattus norvegicus [Shibata 2016]
- coronavirus infection inhibitor Y2-K; Homo sapiens [Mina-Osorio 2008]
- Cu2+; Bombyx mori, Escherichia coli [Hua 1998, Yoshimoto 1988]
- Cu2+ (1.6% residual activity in the presence of 1 mM; 98.4% inhibition at 1 mM); Bos taurus [Migita 2006]
- Cu2+ (100% inhibition at 0.2 mM); Streptococcus salivarius [Midwinter R.G.; Pritchard 1994]
- Cu2+ (95% inhibition at 1 mM); Rattus norvegicus [Shibata 2016]
- Cu2+ (96% inhibition at 1 mM); Homo sapiens [Huang 1997]
- curcumin; Sus scrofa, Homo sapiens [Wang 2008, Mina-Osorio 2008]
- curcumin (31.9% inhibition at 0.03 mM); Homo sapiens [Morikawa 2009, Morikawa 2008a, Morikawa 2008b]
- curcumin (from Curcuma longa rhizome, inhibits the enzyme and the initiation of carcinogenesis, overview, modulates cell growth and maturation, overview); Homo sapiens [Bauvois 2006]
- curcumin (natural inhibitor isolated from Curcuma longa, non-toxic, inhibits also tumor cell invasion and carcinogenesis in several organs, overview); Homo sapiens [Xu 2005]
- cyclohexylmethyl N-[(2S)-3-amino-2-hydroxy-4-phenylbutanoyl]-L-leucinate; Homo sapiens [Zhang 2008b]
- cysteine; Sus scrofa [Bernkop-Schnurch 2001]
- D-Arg-L-Lys-[Hyp3, CpG5, D-Tic7, CpG8]des-Arg9-bradykinin (competitive to L-Ala-4-nitroanilide, additionally inhibitory to kinin B1 receptor); Homo sapiens, Oryctolagus cuniculus [Gera 2006]
- dihydroergotamine; Plasmodium falciparum [Krishnamoorthy 2013]
- dipeptides (inhibit the enzyme at high concentration in the medium); Lactococcus lactis [Jankiewicz 2003]
- dithiothreitol (inhibits at high concentrations, 40-42% inhibition at 10 mM); Lactococcus lactis [Exterkate 1992]
- dithiothreitol (no significant inhibition by thiol compounds); Rattus norvegicus [Tate 1985, Kozak 1982]
- divalinal; Homo sapiens [Demaegdt 2006]
- E64 (slight inhibition); Brucella melitensis [Contreras-Rodriguez 2006]
- EC27 (selective APN inhibitor); Homo sapiens [Iturrioz 2004]
- EDTA; Homo sapiens, Lactococcus lactis, Rattus norvegicus, Mizuhopecten yessoensis, Streptomyces lividans, Mus musculus, Sus scrofa, Trypanosoma congolense [Lalu 1986, Exterkate 1992, Gray 1977, Umetsu 2003, Butler 2004, Kasman 2005, Vanderheyden 2006, Pillay 2013]
- EDTA (1 mM, 6% residual activity); Streptomyces sp. [Hatanaka 2007]
- EDTA (100% inhibition at 1 mM and pH 6.0, no inhibition at pH 8.0); Oryctolagus cuniculus [Feracci 1980]
- EDTA (100% inhibition at 5 mM); Rattus norvegicus [Wojnarowska 1975]
- EDTA (14% inhibition at 1 mM); Homo sapiens [McClellan 1980]
- EDTA (2.5 mM, complete inhibition); Brucella melitensis [Contreras-Rodriguez 2006]
- EDTA (23% inhibition at 5 mM; 5 mM, 77% residual activity); Rattus norvegicus [Shibata 2016]
- EDTA (27-30% inhibition at 1 mM); Sus scrofa [Terashima 1995]
- EDTA (35.5% inhibition at 5 mM); Homo sapiens [Kunii 2005]
- EDTA (42% inhibition at 2 mM); Homo sapiens [Huang 1997]
- EDTA (60-80% inhibition at 20 mM); Rattus norvegicus [Gros 1985]
- EDTA (68% inhibition at 1 mM); Streptococcus salivarius [Midwinter R.G.; Pritchard 1994]
- EDTA (complete inhibition at 2.5 mM); Brucella melitensis [Contreras-Rodriguez 2003]
- EDTA (no inhibition, restores activity after inhibition by metal ions); Escherichia coli [McCaman 1982]
- EDTA (only 27% inhibition at 300 mM, 50% inhibition after incubation for 12 h with 300 mM); Bombyx mori [Hua 1998]
- EGTA (15% inhibition at 5 mM; 5 mM, 85% residual activity); Rattus norvegicus [Shibata 2016]
- epsilon-amino-n-caproic acid (70% inhibition at 100 mM); Homo sapiens [Lalu 1986]
- ergotamine; Plasmodium falciparum [Krishnamoorthy 2013]
- ethanol; Caenorhabditis elegans, Heterodera glycines [Masler 2004]
- ethyl (S)-2-(3-(2-aminoacetamido)-2,6-dioxopiperidin-1-yl)acetate; Sus scrofa [Li 2010]
- ethyl [(3S)-2,6-dioxo-3-(phenylalanylamino)piperidin-1-yl]acetate; Sus scrofa [Li 2010]
- ethyl [(3S)-2,6-dioxo-3-(tryptophylamino)piperidin-1-yl]acetate; Sus scrofa [Li 2010]
- ethyl [(3S)-2,6-dioxo-3-(tyrosylamino)piperidin-1-yl]acetate; Sus scrofa [Li 2010]
- ethyl [(3S)-2,6-dioxo-3-(valylamino)piperidin-1-yl]acetate; Sus scrofa [Li 2010]
- ethyl [(3S)-3-(alanylamino)-2,6-dioxopiperidin-1-yl]acetate; Sus scrofa [Li 2010]
- ethyl [(3S)-3-(histidylamino)-2,6-dioxopiperidin-1-yl]acetate; Sus scrofa [Li 2010]
- ethyl [(3S)-3-(isoleucylamino)-2,6-dioxopiperidin-1-yl]acetate; Sus scrofa [Li 2010]
- ethyl [(3S)-3-(leucylamino)-2,6-dioxopiperidin-1-yl]acetate; Sus scrofa [Li 2010]
- ethyl [(3S)-3-(lysylamino)-2,6-dioxopiperidin-1-yl]acetate; Sus scrofa [Li 2010]
- ethyl [(3S)-3-(methionylamino)-2,6-dioxopiperidin-1-yl]acetate; Sus scrofa [Li 2010]
- ethyl [(3S)-3-{[(2S)-2-amino-2-(pyrrolidin-2-yl)acetyl]amino}-2,6-dioxopiperidin-1-yl]acetate; Sus scrofa [Li 2010]

References:
[Luciani 1998] Luciani, N.; Marie-Claire, C.; Ruffet, E.; Beaumont, A.; Roques, B.P.; Fournie-Zaluski, M.C. Characterization of Glu350 as a critical residue involved in the N-terminal amine binding site of aminopeptidase N (EC 3.4.11.2): insights into its mechanism of action (1998), Biochemistry, 37, 686-692.
[Terashima 1995] Terashima, H.; Bunnett, N.W. Purification and characterization of aminopeptidase M from muscle and mucosa of the pig intestine (1995), J. Gastroenterol., 30, 696-704.
[Lalu 1986] Lalu, K.; Lampelo, S.; Vanha-Perttula, T. Characterization of three aminopeptidases purified from maternal serum (1986), Biochim. Biophys. Acta, 873, 190-197.
[Exterkate 1992] Exterkate, F.A.; De Jong.M.; De Veer G.J.C.M.; Baankreis, R. Location and characterization of aminopeptidase N in Lactococcus lactis subsp. cremoris HP (1992), Appl. Microbiol. Biotechnol., 37, 46-54.
[Tate 1985] Tate, S.S. Microvillus membrane peptidases that catalyze hydrolysis of cysteinylglycine and its derivatives (1985), Methods Enzymol., 113, 471-484.
[Gros 1985] Gros, C.; Giros, B.; Schwartz, J.C. Identification of aminopeptidase M as an enkephalin-inactivating enzyme in rat cerebral membranes (1985), Biochemistry, 24, 2179-2185.
[Midwinter R.G.; Pritchard 1994] Midwinter R.G.; Pritchard, G.G. Aminopeptidase N from Streptococcus salivarius subsp. thermophilus NCDO 573: purification and properties (1994), J. Appl. Bacteriol., 77, 288-295.
[Kozak 1982] Kozak, E.M.; Tate, S.S. Glutathione-degrading enzymes of microvillus membranes (1982), J. Biol. Chem., 257, 6322-6327.
[Huang 1997] Huang, K.; Takahara, S.; Kinouchi, T.; Takeyama, M.; Ishida, T.; Ueyama, H.; Nishi, K.; Ohkubo, I. Alanyl aminopeptidase from human seminal plasma: purification, characterization, and immunohistochemical localization in the male genital tract (1997), J. Biochem., 122, 779-787.
[McClellan 1980] McClellan, J.B.; Garner, C.W. Purification and properties of human intestine alanine aminopeptidase (1980), Biochim. Biophys. Acta, 613, 160-167.
[Hua 1998] Hua, G.; Tsukamoto, K.; Taguchi, R.; Tomita, M.; Miyajima, S.; Ikezawa, H. Characterization of aminopeptidase N from the brush border membrane of the larvae midgut of silkworm, Bombyx mori as a zinc enzyme [published erratum appears in Biochim Biophys Acta 1998 Sep 8;1387(1-2):486 (1998), Biochim. Biophys. Acta, 1383, 301-310.
[Feracci 1980] Feracci, H.; Maroux, S. Rabbit intestinal aminopeptidase N. Purification and molecular properties (1980), Biochim. Biophys. Acta, 599, 448-463.
[Gray 1977] Gray, G.M.; Santiago, N.A. Intestinal surface amino-oligopeptidases. I. Isolation of two weight isomers and their subunits from rat brush border (1977), J. Biol. Chem., 252, 4922-4928.
[Tokioka-Terao 1984] Tokioka-Terao, M.; Hiwada, K.; Kokubu, T. Purification and characterization of aminopeptidase N from human plasma (1984), Enzyme, 32, 65-75.
[Wojnarowska 1975] Wojnarowska, F.; Gray, G.M. Intestinal surface peptide hydrolases: identification and characterization of three enzymes from rat brush border (1975), Biochim. Biophys. Acta, 403, 147-160.
[Yoshimoto 1988] Yoshimoto, T.; Tamesa, Y.; Gushi, K.; Murayama, N.; Tsuru, D. An aminopeptidase N from Escherichia coli HB1010: Purification and demonstration that the enzyme possesses arylamidase and peptidase activities (1988), Agric. Biol. Chem., 52, 217-225.
[McCaman 1982] McCaman, M.T.; Villarejo, M.R. Structured and catalytic properties of peptidase N from Escherichia coli K-12 (1982), Arch. Biochem. Biophys., 213, 384-394.
[Nakanishi 2002] Nakanishi, K.; Yaoi, K.; Nagino, Y.; Hara, H.; Kitami, M.; Atsumi, S.; Miura, N.; Sato, R. Aminopeptidase N isoforms from the midgut of Bombyx mori and Plutella xylostella - their classification and the factors that determine their binding specificity to Bacillus thuringiensis Cry1A toxin (2002), FEBS Lett., 519, 215-220.
[Contreras-Rodriguez 2003] Contreras-Rodriguez, A.; Ramirez-Zavala, B.; Contreras, A.; Schurig, G.G.; Sriranganathan, N.; Lopez-Merino, A. Purification and characterization of an immunogenic aminopeptidase of Brucella melitensis (2003), Infect. Immun., 71, 5238-5244.
[Pootanakit 2003] Pootanakit, K.; Angsuthanasombat, C.; Panyim, S. Identification of two isoforms of aminopeptidase N in Aedes aegypti larval midgut (2003), J. Biochem. Mol. Biol., 36, 508-513.
[Bauvois 2003] Bauvois, B.; Puiffe, M.L.; Bongui, J.B.; Paillat, S.; Monneret, C.; Dauzonne, D. Synthesis and biological evaluation of novel flavone-8-acetic acid derivatives as reversible inhibitors of aminopeptidase N/CD13 (2003), J. Med. Chem., 46, 3900-3913.
[Acartuerk 2001] Acartuerk, F.; Parlatan, Z.I.; Saracoglu, O.F. Comparison of vaginal aminopeptidase enzymatic activities in various animals and in humans (2001), J. Pharm. Pharmacol., 53, 1499-1504.
[Bernkop-Schnurch 2001] Bernkop-Schnurch, A.; Zarti, H.; Walker, G.F. Thiolation of polycarbophil enhances its inhibition of intestinal brush border membrane bound aminopeptidase N (2001), J. Pharm. Sci., 90, 1907-1914.
[Jankiewicz 2003] Jankiewicz, U.; Bielawski, W. The properties and functions of bacterial aminopeptidases (2003), Acta Microbiol. Pol., 52, 217-231.
[Lendeckel 2004] Lendeckel, U.; Bukowska, A.; Laettig, J.H.; Brandt, W. Alanyl-aminopeptidases in human T cells. Structures and functions (2004), Aminopeptidases in Biology and Disease (Hooper, N. M. ; Lendechel, U. , eds. ), 2, 201-227.
[Iturrioz 2004] Iturrioz, X.; Reaux-Le Goazigo, A.; Llorens-Cortes, C. Aminopeptidase inhibitors as anti-hypertensive drugs (2004), Aminopeptidases in Biology and Disease (Hooper, N. M. ; Lendechel, U. , eds. ), 2, 229-250.
[Thielitz 2004] Thielitz, A.; Bukowska, A.; Wolke, C.; Vetter, R.; Lendeckel, U.; Wrenger, S.; Hashimoto, Y.; Ansorge, S.; Gollnick, H.; Reinhold, D. Identification of extra- and intracellular alanyl aminopeptidases as new targets to modulate keratinocyte growth and differentiation (2004), Biochem. Biophys. Res. Commun., 321, 795-801.
[Saitoh 2006] Saitoh, Y.; Koizumi, K.; Minami, T.; Sekine, K.; Sakurai, H.; Saiki, I. A derivative of aminopeptidase inhibitor (BE15) has a dual inhibitory effect of invasion and motility on tumor and endothelial cells (2006), Biol. Pharm. Bull., 29, 709-712.
[Yamauchi 2001] Yamauchi, Y.; Ejiri, Y.; Tanaka, K. Purification of an aminopeptidase preferentially releasing N-terminal alanine from cucumber leaves and its identification as a plant aminopeptidase N (2001), Biosci. Biotechnol. Biochem., 65, 2802-2805.
[Migita 2006] Migita, K.; Nishimura, T. Purification and characterization of a Cl--activated aminopeptidase from bovine skeletal muscle (2006), Biosci. Biotechnol. Biochem., 70, 1110-1117.
[Fontijn 2006] Fontijn, D.; Duyndam, M.C.; van Berkel, M.P.; Yuana, Y.; Shapiro, L.H.; Pinedo, H.M.; Broxterman, H.J.; Boven, E. CD13/Aminopeptidase N overexpression by basic fibroblast growth factor mediates enhanced invasiveness of 1F6 human melanoma cells (2006), Br. J. Cancer, 94, 1627-1636.
[Shim 2004] Shim, J.S.; Lee, H.S.; Shin, J.; Kwon, H.J. Psammaplin A, a marine natural product, inhibits aminopeptidase N and suppresses angiogenesis in vitro (2004), Cancer Lett., 203, 163-169.
[Aozuka 2004] Aozuka, Y.; Koizumi, K.; Saitoh, Y.; Ueda, Y.; Sakurai, H.; Saiki, I. Anti-tumor angiogenesis effect of aminopeptidase inhibitor bestatin against B16-BL6 melanoma cells orthotopically implanted into syngeneic mice (2004), Cancer Lett., 216, 35-42.
[Umetsu 2003] Umetsu, H.; Arai, M.; Ota, T.; Kudo, R.; Sugiura, H.; Ishiyama, H.; Sasaki, K. Purification and properties of an aminopeptidase from the mid-gut gland of scallop (Patinopecten yessoensis) (2003), Comp. Biochem. Physiol. B, 136B, 935-942.
[Xu 2005] Xu, W.; Li, Q. Progress in the development of aminopeptidase N (APN/CD13) inhibitors (2005), Curr. Med. Chem., 5, 281-301.
[Turner 2004] Turner, A.J. Membrane alanyl aminopeptidase (2004), Handbook of Proteolytic Enzymes (Barrett, J. ; Rawlings, N. D. ; Woessner, J. F. , eds. ), 1, 289-294.
[Adang 2004] Adang, M.J. Insect aminopeptidase N (2004), Handbook of Proteolytic Enzymes (Barrett, J. ; Rawlings, N. D. ; Woessner, J. F. , eds. ), 1, 296-299.
[Butler 2004] Butler, M.J. Aminopeptidase N (Streptomyces lividans) (2004), Handbook of Proteolytic Enzymes (Barrett, J. ; Rawlings, N. D. ; Woessner, J. F. , eds. ), 1, 322-323.
[Gabrilovac 2004] Gabrilovac, J.; Cupic, B.; Breljak, D.; Zekusic, M.; Boranic, M. Expression of CD13/aminopeptidase N and CD10/neutral endopeptidase on cultured human keratinocytes (2004), Immunol. Lett., 91, 39-47.
[Cowburn 2006] Cowburn, A.S.; Sobolewski, A.; Reed, B.J.; Deighton, J.; Murray, J.; Cadwallader, K.A.; Bradley, J.R.; Chilvers, E.R. Aminopeptidase N (CD13) regulates tumor necrosis factor-alpha-induced apoptosis in human neutrophils (2006), J. Biol. Chem., 281, 12458-12467.
[Jamadar 2003] Jamadar, V.K.; Jamdar, S.N.; Dandekar, S.P.; Harikumar, P. Purification and characterization of aminopeptidase from chicken intestine (2003), J. Food Sci., 68, 438-443.
[Fetterer 2005] Fetterer, R.H.; Miska, K.B.; Barfield, R.C. Partial purification and characterization of an aminopeptidase from Eimeria tenella (2005), J. Parasitol., 91, 1280-1286.
[Kunii 2005] Kunii, R.; Nemoto, E.; Kanaya, S.; Tsubahara, T.; Shimauchi, H. Expression of CD13/aminopeptidase N on human gingival fibroblasts and up-regulation upon stimulation with interleukin-4 and interleukin-13 (2005), J. Periodontal Res., 40, 138-146.
[Bauvois 2006] Bauvois, B.; Dauzonne, D. Aminopeptidase-N/CD13 (EC 3.4.11.2) inhibitors: chemistry, biological evaluations, and therapeutic prospects (2006), Med. Res. Rev., 26, 88-130.
[Masler 2004] Masler, E.P. Comparison of alanine aminopeptidase activities in Heterodera glycines and Caenorhabditis elegans (2004), Nematology, 6, 223-229.
[Ichimura 2006] Ichimura, E.; Yamada, M.; Nishikawa, K.; Abe, F.; Nakajima, T. Immunohistochemical expression of aminopeptidase N (CD13) in human lung squamous cell carcinomas, with special reference to bestatin adjuvant therapy (2006), Pathol. Int., 56, 296-300.
[Krstanovic 2006] Krstanovic, M.; Brgles, M.; Halassy, B.; Frkanec, R.; Vrdoljak, A.; Branovic, K.; Tomasic, J.; Benedetti, F. Purification and characterization of L,(L/D)-aminopeptidase from guinea pig serum (2006), Prep. Biochem. Biotechnol., 36, 175-195.
[Kasman 2005] Kasman, L.M. CD13/aminopeptidase N and murine cytomegalovirus infection (2005), Virology, 334, 1-9.
[Reinhold 2007] Reinhold, D.; Biton, A.; Goihl, A.; Pieper, S.; Lendeckel, U.; Faust, J.; Neubert, K.; Bank, U.; Taeger, M.; Ansorge, S.; Brocke, S. Dual inhibition of dipeptidyl peptidase IV and aminopeptidase N suppresses inflammatory immune responses (2007), Ann. N. Y. Acad. Sci., 1110, 402-409.
[Albrecht 2006] Albrecht, S.; Defoin, A.; Salomon, E.; Tarnus, C.; Wetterholm, A.; Haeggstroem, J.Z. Synthesis and structure activity relationships of novel non-peptidic metallo-aminopeptidase inhibitors (2006), Bioorg. Med. Chem., 14, 7241-7257.
[Thielitz 2007] Thielitz, A.; Reinhold, D.; Vetter, R.; Bank, U.; Helmuth, M.; Hartig, R.; Wrenger, S.; Wiswedel, I.; Lendeckel, U.; Kaehne, T.; Neubert, K.; Faust, J.; Zouboulis, C.C.; Ansorge, S.; Gollnick, H. Inhibitors of dipeptidyl peptidase IV and aminopeptidase N target major pathogenetic steps in acne initiation (2007), J. Invest. Dermatol., 127, 1042-1051.
[Banegas 2006] Banegas, I.; Prieto, I.; Vives, F.; Alba, F.; de Gasparo, M.; Segarra, A.B.; Hermoso, F.; Duran, R.; Ramirez, M. Brain aminopeptidases and hypertension (2006), J. Renin Angiotensin Aldosterone Syst., 7, 129-134.
[Hatanaka 2007] Hatanaka, T.; Arima, J.; Uraji, M.; Uesugi, Y.; Iwabuchi, M. Characterization, cloning, sequencing, and expression of an aminopeptidase N from Streptomyces sp. TH-4 (2007), Appl. Microbiol. Biotechnol., 74, 347-356.
[Li 2007] Li, Q.; Fang, H.; Xu, W. Novel 3-galloylamido-N-substituted-2,6-piperidinedione-N-acetamide peptidomimetics as metalloproteinase inhibitors (2007), Bioorg. Med. Chem. Lett., 17, 2935-2938.
[Demaegdt 2006] Demaegdt, H.; Lenaerts, P.J.; Swales, J.; De Backer, J.P.; Laeremans, H.; Le, M.T.; Kersemans, K.; Vogel, L.K.; Michotte, Y.; Vanderheyden, P.; Vauquelin, G. Angiotensin AT4 receptor ligand interaction with cystinyl aminopeptidase and aminopeptidase N: [125I]angiotensin IV only binds to the cystinyl aminopeptidase apo-enzyme (2006), Eur. J. Pharmacol., 546, 19-27.
[Contreras-Rodriguez 2006] Contreras-Rodriguez, A.; Seleem, M.N.; Schurig, G.G.; Sriranganathan, N.; Boyle, S.M.; Lopez-Merino, A. Cloning, expression and characterization of immunogenic aminopeptidase N from Brucella melitensis (2006), FEMS Immunol. Med. Microbiol., 48, 252-256.
[Vanderheyden 2006] Vanderheyden, P.M.; Demaegdt, H.; Swales, J.; Lenaerts, P.J.; De Backer, J.P.; Vogel, L.K.; Vauquelin, G. Synergistic inhibition of the enzymatic activity of aminopeptidase N by divalent metal ion chelators (2006), Fundam. Clin. Pharmacol., 20, 613-619.
[Ito 2006] Ito, K.; Nakajima, Y.; Onohara, Y.; Takeo, M.; Nakashima, K.; Matsubara, F.; Ito, T.; Yoshimoto, T. Crystal structure of aminopeptidase N (proteobacteria alanyl aminopeptidase) from Escherichia coli and conformational change of methionine 260 involved in substrate recognition (2006), J. Biol. Chem., 281, 33664-33676.
[Shang 2008a] Shang, L.; Maeda, T.; Xu, W.; Kishioka, S. Evaluation of a novel aminopeptidase N inhibitor, in vitro, using two assay systems (2008), J. Enzyme Inhib. Med. Chem., 23, 198-205.
[Gera 2006] Gera, L.; Fortin, J.; Adam, A.; Stewart, J.M.; Marceau, F. Discovery of a dual-function peptide that combines aminopeptidase N inhibition and kinin B1 receptor antagonism (2006), J. Pharmacol. Exp. Ther., 317, 300-308.
[Li 2008] Li, S.H.; Li, G.; Huang, H.M.; Xiong, F.; Liu, C.M.; Tu, G.G. The synthesis and preliminary activity assay in vitro of peptide-like derivatives as APN inhibitors (2008), Arch. Pharm. Res., 31, 1231-1239.
[Grzywa 2008] Grzywa, R.; Oleksyszyn, J. First synthesis of alpha-aminoalkyl-(N-substituted)thiocarbamoyl-phosphinates: inhibitors of aminopeptidase N (APN/CD13) with the new zinc-binding group (2008), Bioorg. Med. Chem. Lett., 18, 3734-3736.
[Wang 2008] Wang, Q.; Chen, M.; Zhu, H.; Zhang, J.; Fang, H.; Wang, B.; Xu, W. Design, synthesis, and QSAR studies of novel lysine derives as amino-peptidase N/CD13 inhibitors (2008), Bioorg. Med. Chem., 16, 5473-5481.
[Shang 2008b] Shang, L.; Wang, Q.; Fang, H.; Mu, J.; Wang, X.; Yuan, Y.; Wang, B.; Xu, W. Novel 3-phenylpropane-1,2-diamine derivates as inhibitors of aminopeptidase N (APN) (2008), Bioorg. Med. Chem., 16, 9984-9990.
[Shang 2009] Shang, L.; Fang, H.; Zhu, H.; Wang, X.; Wang, Q.; Mu, J.; Wang, B.; Kishioka, S.; Xu, W. Design, synthesis and SAR studies of tripeptide analogs with the scaffold 3-phenylpropane-1,2-diamine as aminopeptidase N/CD13 inhibitors (2009), Bioorg. Med. Chem., 17, 2775-2784.
[Li 2009a] Li, X.; Wang, J.; Li, J.; Wu, J.; Li, Y.; Zhu, H.; Fan, R.; Xu, W. Novel aminopeptidase N inhibitors derived from antineoplaston AS2-5 (Part I) (2009), Bioorg. Med. Chem., 17, 3053-3060.
[Li 2009b] Li, X.; Wang, Y.; Wu, J.; Li, Y.; Wang, Q.; Xu, W. Novel aminopeptidase N inhibitors derived from antineoplaston AS2-5 (Part II) (2009), Bioorg. Med. Chem., 17, 3061-3071.
[Morikawa 2009] Morikawa, T.; Xie, H.; Wang, T.; Matsuda, H.; Yoshikawa, M. Acylated flavonol bisdesmosides, sinocrassosides A3-A7 and B3, with aminopeptidase N inhibitory activity from Sinocrassula indica (2009), Chem. Biodivers., 6, 411-420.
[Morikawa 2008a] Morikawa, T.; Xie, H.; Wang, T.; Matsuda, H.; Yoshikawa, M. Bioactive constituents from Chinese natural medicines. XXXII. aminopeptidase N and aldose reductase inhibitors from Sinocrassula indica: structures of sinocrassosides B4, B5, C1, and D1-D3 (2008), Chem. Pharm. Bull., 56, 1438-1444.
[Morikawa 2008b] Morikawa, T.; Funakoshi, K.; Ninomiya, K.; Yasuda, D.; Miyagawa, K.; Matsuda, H.; Yoshikawa, M. Medicinal foodstuffs. XXXIV. Structures of new prenylchalcones and prenylflavanones with TNF-alpha and aminopeptidase N inhibitory activities from Boesenbergia rotunda (2008), Chem. Pharm. Bull., 56, 956-962.
[Holdt 2008] Holdt, B.; Peters, E.; Nagel, H.R.; Steiner, M. An automated assay of urinary alanine aminopeptidase activity (2008), Clin. Chem. Lab. Med., 46, 537-540.
[Zhang 2008b] Zhang, X.; Xu, W. Aminopeptidase N (APN/CD13) as a target for anti-cancer agent design (2008), Curr. Med. Chem., 15, 2850-2865.
[Lukaszuk 2008] Lukaszuk, A.; Demaegdt, H.; Szemenyei, E.; Toth, G.; Tymecka, D.; Misicka, A.; Karoyan, P.; Vanderheyden, P.; Vauquelin, G.; Tourwe, D. Beta-homo-amino acid scan of angiotensin IV (2008), J. Med. Chem., 51, 2291-2296.
[Kuehlmann 2009] Kuehlmann, U.C.; Chwieralski, C.E.; van den Brule, S.; Roecken, C.; Reinhold, D.; Welte, T.; Buehling, F. Modulation of cytokine production and silica-induced lung fibrosis by inhibitors of aminopeptidase N and of dipeptidyl peptidase-IV-related proteases (2009), Life Sci., 84, 1-11.
[Li 2009c] Li, S.H.; Li, G.; Huang, H.M.; Xiong, F.; Mai, X.; Kuang, B.H.; Liu, C.M.; Tu, G.G. Synthesis of 1,3,4-thiadiazole derivatives as aminopeptidase N inhibitors (2009), Pharmazie, 64, 67-70.
[Mina-Osorio 2008] Mina-Osorio, P. The moonlighting enzyme CD13: old and new functions to target (2008), Trends Mol. Med., 14, 361-371.
[Bhosale 2010] Bhosale, M.; Pande, S.; Kumar, A.; Kairamkonda, S.; Nandi, D. Characterization of two M17 family members in Escherichia coli, Peptidase A and Peptidase B (2010), Biochem. Biophys. Res. Commun., 395, 76-81.
[Grzywa 2010a] Grzywa, R.; Oleksyszyn, J.; Salvesen, G.S.; Drag, M. Identification of very potent inhibitor of human aminopeptidase N (CD13) (2010), Bioorg. Med. Chem. Lett., 20, 2497-2499.
[Yang 2009] Yang, K.; Wang, Q.; Su, L.; Fang, H.; Wang, X.; Gong, J.; Wang, B.; Xu, W. Design and synthesis of novel chloramphenicol amine derivatives as potent aminopeptidase N (APN/CD13) inhibitors (2009), Bioorg. Med. Chem., 17, 3810-3817.
[Liu 2009a] Liu, Y.; Shang, L.; Fang, H.; Zhu, H.; Mu, J.; Wang, Q.; Wang, X.; Yuan, Y.; Xu, W. Design, synthesis, and preliminary studies of the activity of novel derivatives of N-cinnamoyl-L-aspartic acid as inhibitors of aminopeptidase N/CD13 (2009), Bioorg. Med. Chem., 17, 7398-7404.
[Grzywa 2010b] Grzywa, R.; Sokol, A.M.; Sienczyk, M.; Radziszewicz, M.; Kosciolek, B.; Carty, M.P.; Oleksyszyn, J. New aromatic monoesters of alpha-aminoaralkylphosphonic acids as inhibitors of aminopeptidase N/CD13 (2010), Bioorg. Med. Chem., 18, 2930-2936.
[Inagaki 2010] Inagaki, Y.; Tang, W.; Zhang, L.; Du, G.; Xu, W.; Kokudo, N. Novel aminopeptidase N (APN/CD13) inhibitor 24F can suppress invasion of hepatocellular carcinoma cells as well as angiogenesis (2010), Biosci. Trends, 4, 56-60.
[Hausheer 2011] Hausheer, F.H.; Parker, A.R.; Petluru, P.N.; Jair, K.W.; Chen, S.; Huang, Q.; Chen, X.; Ayala, P.Y.; Shanmugarajah, D.; Kochat, H. Mechanistic study of BNP7787-mediated cisplatin nephroprotection: modulation of human aminopeptidase N (2011), Cancer Chemother. Pharmacol., 67, 381-391.
[Cui 2010] Cui, S.X.; Qu, X.J.; Gao, Z.H.; Zhang, Y.S.; Zhang, X.F.; Zhao, C.R.; Xu, W.F.; Li, Q.B.; Han, J.X. Targeting aminopeptidase N (APN/CD13) with cyclic-imide peptidomimetics derivative CIP-13F inhibits the growth of human ovarian carcinoma cells (2010), Cancer Lett., 292, 153-162.
[Li 2010] Li, Q.; Fang, H.; Wang, X.; Xu, W. Novel cyclic-imide peptidomimetics as aminopeptidase N inhibitors. Structure-based design, chemistry and activity evaluation. II (2010), Eur. J. Med. Chem., 45, 1618-1626.
[Nam 2010] Nam, E.; Lee, C. Contribution of the porcine aminopeptidase N (CD13) receptor density to porcine epidemic diarrhea virus infection (2010), Vet. Microbiol., 144, 41-50.
[Krishnamoorthy 2013] Krishnamoorthy, M.; Achary, A. Exploration of Sitagliptin as a potential inhibitor for the M1 Alanine aminopeptidase enzyme in Plasmodium falciparum using computational docking (2013), Bioinformation, 9, 293-298.
[Pillay 2013] Pillay, D.; Boulange, A.F.; Coustou, V.; Baltz, T.; Coetzer, T.H. Recombinant expression and biochemical characterisation of two alanyl aminopeptidases of Trypanosoma congolense (2013), Exp. Parasitol., 135, 675-684.
[Shibata 2016] Shibata, M.; Koike, M.; Kusumi, S.; Sato, N.; Uchiyama, Y. A specific tripeptidyl substrate for tripeptidyl peptidase activity is effectively hydrolyzed by alanyl aminopeptidase/aminopeptidase N/CD13 in the rat kidney (2016), Arch. Histol. Cytol., 76, 1-8 .